Regulated entity: GABRA3
Type: protein
Organism: Homo sapiens
Identifier: P34903
Protein name: Gamma-aminobutyric acid receptor subunit alpha-3

Curated causal relations that act on it:
PCDH19 (Protocadherin-19) stabilizes GABRA3 by binding; target in GABA-A (a6-b1-g2) receptor.
  Evidence (PMID 29360992; Rattus norvegicus, pyramidal neuron): Here, we found that PCDH19 binds the alpha subunits of GABAAR and regulates its surface availability and currents in cultured hippocampal neurons. The PCDH19 gene (Xp22.1) encodes the cell-adhesion protein protocadherin-19 (PCDH19) and is responsible for a neurodevelopmental pathology characterized by female-limited epilepsy, cognitive impairment and autistic features, the pathogenic mechanisms of which remain to be elucidated. Here, we identified a new interaction between PCDH19 and GABAA receptor (GABAAR) alpha subunits in the rat brain. PCDH19 shRNA-mediated downregulation reduces GABAAR surface expression and affects the frequency and kinetics of miniature inhibitory postsynaptic currents (mIPSCs) in cultured hippocampal neurons.